Automatic matches of the figure's words to Homo sapiens gene names (unchecked): CD14, TIRAP, MYD88, TRAF6, NEB

Caption: Schematic diagram of TLR4, MyD88 and TRAF6 down-regulation following glutamine administration in LPS-stimulated peripheral blood leukocytes of pancreatic cancer patients. N-3 PUFAs inhibition of TLR signaling pathway at the extracellular (DHA interfere with TLR4 receptor) and intracellular level: inhibition of the phosphorylation and degradation of the IκB, inhibition of the NF-κB activation and inflammatory cytokines production
Paper: Dysregulation of signaling pathways associated with innate antibacterial immunity in patients with pancreatic cancer. Robert Słotwiński, et al. Cent Eur J Immunol. 2016;41(4):404-418. PMC5382886, F1
Pathway figure: TLR4, MyD88 and TRAF6 down-regulation following glutamine administration in LPS-stimulated peripheral blood leukocytes of pancreatic cancer patients
